Pathway: D-ribose degradation
Organism: Geobacillus kaustophilus (strain HTA426)

Class: Carbohydrate metabolism

Sub-pathway: D-ribose 5-phosphate from beta-D-ribopyranose
Step 1 of 2: D-ribose pyranase, gene rbsD (GK3229), UniProt Q5KUX2, EC 5.4.99.62
  beta-D-ribopyranose = beta-D-ribofuranose [RHEA:25432]
  Location: Cytoplasm
  Function: Catalyzes the interconversion of beta-pyran and beta-furan forms of D-ribose.
  Evidence for the pathway: by sequence model
